Compound: Haplophyllidine
KEGG compound C10692

## Properties
* Formula: C18H23NO4
* Exact mass: 317.1627
* Mol weight: 317.38

## Classification
* Phytochemical compounds > Alkaloids > Alkaloids derived from tryptophan and anthranilic acid > Quinoline alkaloids

## Cross-references
* CAS: 18063-21-3
* PubChem: 12875
* KNApSAcK: C00002171
* NIKKAJI: J2.774.677B
